Curated chemical-gene interactions, Comparative Toxicogenomics Database
Organism: Rattus norvegicus

The compound results in increased expression of mRNA:
- Cyp1a1 (PMID 11737705)

Compound: 1,2,3,4-tetrachlorodibenzodioxin (MeSH C092155)
